MNXR130002: alcohol dehydrogenase

Reaction: NADH + H(+) + 2-octanone = (2S)-octan-2-ol + NAD(+)
Mass and charge balanced.
Compounds:
- NADH (MNXM10; chebi:57945), C21H27N7O14P2, charge -2, SMILES NC(=O)C1=CN([C@@H]2O[C@H](COP(=O)([O-])OP(=O)([O-])OC[C@H]3O[C@@H](N4C=NC5=C4N=CN=C5N)[C@H](O)[C@@H]3O)[C@@H](O)[C@H]2O)C=CC1
- H(+) (MNXM1; mnx:PROTON), H, charge 1, SMILES [H+]
- 2-octanone (MNXM99911; chebi:87434), C8H16O, charge 0, SMILES CCCCCCC(C)=O
- (2S)-octan-2-ol (MNXM30944; chebi:37870), C8H18O, charge 0, SMILES CCCCCC[C@H](C)O
- NAD(+) (MNXM8; chebi:57540), C21H26N7O14P2, charge -1, SMILES NC(=O)C1=CC=C[N+]([C@@H]2O[C@H](COP(=O)([O-])OP(=O)([O-])OC[C@H]3O[C@@H](N4C=NC5=C4N=CN=C5N)[C@H](O)[C@@H]3O)[C@@H](O)[C@H]2O)=C1
EC numbers: 1.1.1.1 (alcohol dehydrogenase)

The same reaction in each source database:
- SABIO-RK 10746: NAD+ + S-(+)-Octan-2-ol = NADH + H+ + Octan-2-one
